LUZP2
Organism: Homo sapiens
Identifier: Q86TE4
Protein name: Leucine zipper protein 2

Regulation collected from pathway and interaction resources:
E2F4 (Transcription factor E2F4) regulates transcription of LUZP2 [HTRIdb; PMID 17531812]
FOXP3 (Forkhead box protein P3) regulates transcription of LUZP2 [HTRIdb; PMID 20554955]

Intercellular roles and location: ecm, intracellular, secreted